RNY4P3 (Homo sapiens): relations recorded in Comparative Toxicogenomics Database

RNY4P3 is affected by sodium arsenite [PMID 25879800].